A drug group

[Class]
  Cardiovascular agent
  DG01575 Calcium channel blocker
  DG01496 Calcium channel L type blocker
  DG01653 Antiarrhythmics
  DG01807 Phenylalkylamine derivative

Name of this drug group: Gallopamil
KEGG drug group DG00330

[Members]
  Gallopamil (INN)  Gallopamil hydrochloride (JAN)

[Comment]
  ATC code: C08DA02
